Pathway figure: Mutational profiles in triple-negative breast cancer defined by ultradeep multigene sequencing show high rates of PI3K pathway alterations and clinically relevant entity subgroup specific differences
Paper: Mutational profiles in triple-negative breast cancer defined by ultradeep multigene sequencing show high rates of PI3K pathway alterations and clinically relevant entity subgroup specific differences. Mark Kriegsmann, et al. Oncotarget. 2014 Oct;5(20):9952-9965. PMC4259450, F2
Candidate Homo sapiens genes, from OCR of the figure and alias matching: TSC1, MTOR, TSC2, MDM2, PTEN, MYC, CDK6, CDK4, CDK2, CDK1, EGFR

Caption: The darkness of the boxes indicates frequency of mutations of the respective gene. A white small circle within a box indicates deletions, a black small circle amplifications. Arrow: Activation. Bar: Inhibition. Dotted line: Degradation. Flash: Transcriptional upregulation.
